Heme O biosynthesis in Pectobacterium atrosepticum (strain SCRI 1043 / ATCC BAA-672) (Erwinia carotovora subsp. atroseptica)

Class: Porphyrin-containing compound metabolism

Sub-pathway: heme O from protoheme
Step 1 of 1: Protoheme IX farnesyltransferase, gene cyoE (ECA1139), UniProt Q6D836, EC 2.5.1.141
  heme b + (2E,6E)-farnesyl diphosphate + H2O = Fe(II)-heme o + diphosphate [RHEA:28070]
  Location: Cell inner membrane; Multi-pass membrane protein
  Function: Converts heme B (protoheme IX) to heme O by substitution of the vinyl group on carbon 2 of heme B porphyrin ring with a hydroxyethyl farnesyl side group.
  Evidence for the pathway: by sequence model
